Category: Reticulocytes
Organism: Homo sapiens
Source: PanglaoDB, cell type

Members (8):
CD36, FOLR1, ITGA4, RUVBL1, SLC11A2, TFRC, UBE2O, UCP3